A KEGG ortholog group

Reactions catalysed:
Acetyl-CoA + 3 Malonyl-CoA + NADPH + H+ <=> 6-Methylsalicylate + 4 CoA + 3 CO2 + NADP+ + H2O (R07253)

Pathways:
Biosynthesis of enediyne antibiotics (map01059)
Metabolic pathways (map01100)
Biosynthesis of secondary metabolites (map01110)

Modules:
3,6-Dimethylsalicylyl-CoA biosynthesis, malonyl-CoA => 6-methylsalicylate => 3,6-dimethylsalicylyl-CoA (M00829)

Functional classification:
KEGG Orthology (KO) > Brite Hierarchies > Protein families: metabolism > Polyketide biosynthesis proteins
Enzymes > 2. Transferases > 2.3  Acyltransferases > 2.3.1  Transferring groups other than aminoacyl groups > 2.3.1.165  6-methylsalicylic-acid synthase
Polyketide biosynthesis proteins > Polyketide synthase (PKS) > Iterative type I PKS > Fungal partially reducing PKS (PR-PKS)

Name of this ortholog: 6-methylsalicylic acid synthase
KEGG ortholog K15320
Symbol: ATX, chlB1, mdpB
EC: 2.3.1.165

Cross-references:
COG: COG0331 COG3321 COG1028
GO: 0050641

References:
Fujii I et al. Cloning of the polyketide synthase gene atX from Aspergillus terreus and its identification as the 6-methylsalicylic acid synthase gene by heterologous expression. Mol Gen Genet 253:1-10 (1996) PMID:9003280 [atX]
Shao L et al. Cloning and characterization of a bacterial iterative type I polyketide synthase gene encoding the 6-methylsalicyclic acid synthase. Biochem Biophys Res Commun 345:133-9 (2006) PMID:16677607 [chlB1]
Beck J et al. The multifunctional 6-methylsalicylic acid synthase gene of Penicillium patulum. Its gene structure relative to that of other polyketide synthases. Eur J Biochem 192:487-98 (1990) PMID:2209605
Van Lanen SG et al. Characterization of the maduropeptin biosynthetic gene cluster from Actinomadura madurae ATCC 39144 supporting a unifying paradigm for enediyne biosynthesis. J Am Chem Soc 129:13082-94 (2007) PMID:17918933 [mdpB]
